Organism: Homo sapiens

Steps (the source gives no order):

(1) 1/3-PP-IP5 transports from the cytosol to the nucleus
Equation: 1/3-PP-IP5 [cytosol] => 1/3-PP-IP5 [nucleoplasm]
Catalyst: Nuclear Pore Complex (NPC) [nuclear envelope], narrow pore channel activity
1-diphospho-2,3,4,5,6-pentakisphosphate (1-PP-IP5) and 3-diphospho-1,2,4,5,6-pentakisphosphate (3-PP-IP5) translocate from the cytosol to the nucleus via the nuclear pore (Saiardi et al. 2001, Mulugu et al. 2007).
Where:
  1/3-PP-IP5 = any of 1-PP-IP5, 3-PP-IP5
  1-PP-IP5 = 1-diphospho-1D-myo-inositol 2,3,4,5,6-pentakisphosphate(13-)
  3-PP-IP5 = 3-diphospho-1D-myo-inositol 1,2,4,5,6-pentakisphosphate(13-)
  Nuclear Pore Complex (NPC) = complex of 16 NUP210, 32 Nup107-160 complex, 32 Nup62 Complex, 32 Nup93 complex, 16 Tpr, 16 POM121, 32 Nup50, 8 Nup153, 8 AAAS(1-546), 8 Nup214, 48 RAE1, 8 NUP98, 16 Nup188, 8 RANBP2, 16 NUPL2 (NUP42), 32 NDC1, 32 Nup88, 16 SEH1L-2
  Nup107-160 complex = complex of Nup107, SEC13, NUP98-5, Nup37, Nup133, SEH1L-1, Nup85, Nup160, Nup43
  Nup62 Complex = complex of Nup62, Nup54, NUP58
  NUP58 = any of NUP58-1, NUP58-2
  Nup93 complex = complex of Nup93, NUP35, Nup205, Nup155
  POM121 = any of POM121, POM121C
  NUP98 = any of NUP98-4, NUP98-3
Evidence (PubMed): 17412958, 11502751
Follows, from another pathway: IP6 is phosphorylated to 1-PP-IP5 by PPIP5K1/2 in the cytosol; (PP)2-IP4 is dephosphorylated to 1/3-PP-IP5 by NUDT(1) in the cytosol
Leads on, in another pathway, to: 1-PP-IP5 is phosphorylated to 1,5-(PP)2-IP4 by IP6K1/2 in the nucleus

(2) IP6 transports from the cytosol to the nucleus
Equation: IP6 [cytosol] => IP6 [nucleoplasm]
Catalyst: Nuclear Pore Complex (NPC) [nuclear envelope], narrow pore channel activity
Inositol 1,2,3,4,5,6-hexakisphosphate (IP6) translocates from the cytosol to the nucleus via the nuclear pore (Saiardi et al. 2001).
Where:
  IP6 = myo-inositol hexakisphosphate(12-)
Evidence (PubMed): 11502751
Follows, from another pathway: I(1,3,4,5,6)P5 is phosphorylated to IP6 by IPPK in the cytosol; 5-PP-IP5 is dephosphorylated to IP6 by NUDT(1) in the cytosol; 1/3 PP-IP5 is dephosphorylated to IP6 by NUDT(1) in the cytosol
Leads on, in another pathway, to: IP6 transports from the nucleus to the ER lumen; IP6 is phosphorylated to 5-PP-IP5 by IP6K1/2 in the nucleus

Participating genes (30): AAAS, NDC1, NUP107, NUP133, NUP153, NUP155, NUP160, NUP188, NUP205, NUP210, NUP214, NUP35, NUP37, NUP42, NUP43, NUP50, NUP54, NUP58, NUP62, NUP85, NUP88, NUP93, NUP98, POM121, POM121C, RAE1, RANBP2, SEC13, SEH1L, TPR

Pathway: IP6 and IP7 transport between cytosol and nucleus
Reactome R-HSA-1855229; GO: myo-inositol phosphate transport (GO:0033271)

Part of: Inositol phosphate metabolism

The inositol phosphates IP6 and IP7 are exported from the cytosol to the nucleus (Saiardi et al. 2001, Mulugu et al. 2007). The molecular details of these transport processes remain uncertain.
Evidence (PubMed): 17412958, 11502751